A KEGG ortholog group

Pathways
  Quorum sensing (map02024)
  Biofilm formation - Pseudomonas aeruginosa (map02025)

Name of this ortholog: PA-IIL fucose-binding lectin
KEGG ortholog K20259
Symbol: lecB

Genes in model organisms
  Pseudomonas aeruginosa PAO1: PA2569

References
  Winzer K et al. The Pseudomonas aeruginosa lectins PA-IL and PA-IIL are controlled by quorum sensing and by RpoS. J Bacteriol 182:6401-11 (2000) doi:10.1128/JB.182.22.6401-6411.2000
